EC 3.4.24.27: thermolysin (BRENDA) (part 8 of 8)
Reaction: preferential cleavage: -/-Leu > -/-Phe

Cloning:
- an efficient method of production of enzymatically active thermolysin by refolding the protein expressed as inclusion bodies in Escherichia coli. Association of high pressure and alkaline pH is very efficient for solubilization; Leptospira interrogans serovar Copenhageni [Chura-Chambi 2018]
- cloned in Bacillus subtilis DB117, plasmids subcloned in Escherichia coli; Bacillus thermoproteolyticus [Marie-Claire 1997, Marie-Claire 1998]
- expressed in Escherichia coli strain K12 JM109; Bacillus thermoproteolyticus [Kusano 2010b]
- expression of wild-type and mutant enzymes in Bacillus subtilis by vector pTB51, the enzymes are secreted to the culture medium; Bacillus sp. (in: Bacteria) [Matsumiya 2011]
- expression of wild-type and mutant enzymes in Escherichia coli K12 strain JM109; Bacillus thermoproteolyticus [Takita 2008]
- expression of wild-type and mutant enzymes in Escherichia coli K12 strain JM109 and secretion to the cell culture medium; Bacillus thermoproteolyticus [Yasukawa 2007b]
- expression of wild-type and mutant enzymes in Escherichia coli strain T5KC991; Bacillus thermoproteolyticus [Menach 2010]
- gene HSPA, DNA and amino acid sequence determination and analysis, sequence comparison; Halobacillus sp. [Yang 2013]
- gene npr, DNA and amino acid sequence determination, expression of wild-type and mutant enzymes in Escherichia coli K12 strain JM109; Bacillus thermoproteolyticus [Yasukawa 2007a]
- gene npr, expression of wild-type and mutant enzymes in Escherichia coli K12 strain JM109; Bacillus thermoproteolyticus [Tatsumi 2007]
- genes npr and nprT, DNA and amino acid sequence determination and analysis, expression in Escherichia coli and Bacillus subtilis; Bacillus thermoproteolyticus [Inouye 2007b]
- genes npr and nprT, DNA and amino acid sequence determination and analysis, expression in Escherichia coli and Bacillus subtilis, different methods, expression of tagged mature enzyme, proenzyme, or mutant enzyme in inclusion bodies or in the cytosol or medium as soluble protein, overview; Geobacillus stearothermophilus [Inouye 2007b]
- recombinant overexpression of wild-type and mutant enzymes in Escherichia coli; Bacillus thermoproteolyticus [Menach 2012]

Purification:
- by affinity chromatography; Bacillus thermoproteolyticus [Fujiwara 1974]
- by Gly-D-Phe affinity chromatography, coupling to the resin by epichlorohydrin, 1,4-butandiol diglycidyl ether, or 1,6-hexanediol diglycidyl ether, method optimization and evaluation, overview; Bacillus thermoproteolyticus [Inouye 2007a]
- commercial enzyme powder further purified to remove salts; Bacillus thermoproteolyticus [Gaucher 2002]
- commercial preparation, used without further purification; Bacillus thermoproteolyticus [Kuzuya 2001]
- evaluation of Gly-D-Phe, Gly-L-Leu, and D-Phe as affinity ligands for thermolysin, each of the ligands is immobilized to a resin. The optimum pH for adsorption of thermolysin is pH 5.0 to pH 6.0 for each of the ligands, affinity chromatography method development, adsorption isotherms, overview; Bacillus thermoproteolyticus [Yasukawa 2006]
- expression as single polypeptide pre-proenzyme in Escherichia coli, secretion into medium as mature enzyme; Bacillus thermoproteolyticus [Inouye 2006]
- incubation of impure enzyme at 37°C causes proteolysis of impurities, whereas the protease remains active and uncleaved; Staphylococcus pseudintermedius [Wladyka 2008]
- mobile phase effects in the high-performance affinity purification; Bacillus thermoproteolyticus [Zamai 1991]
- native enzyme to homogeneity from the culture supernatant by ammonium sulfate fractionation, anion exchange chromatography, gel filtration; Halobacillus sp. [Yang 2013]
- recombinant enzyme, different methods, e.g. by Gly-D-Phe or bacitracin affinity, ion exchange, and hydrophobic interaction chromatography, gel filtration and ammonium sulfate fractionation, detailed overview; Geobacillus stearothermophilus [Inouye 2007b]
- recombinant extracellular wild-type and mutant enzymes from Bacillus subtilis culture medium by ammonium sulfate fractionation, hydrophobic interaction chromatography, and gel filtration; Bacillus sp. (in: Bacteria) [Matsumiya 2011]
- recombinant mature wild-type and mutant enzymes 7.2-11fold from Escherichia coli by hydrophobic interaction and affinity chromatography; Bacillus thermoproteolyticus [Menach 2012]
- recombinant wild-type and mutant enzymes from Escherichia coli K12 strain JM109 by hydrophobic interaction and Gly-D-Phe affinity chromatography; Bacillus thermoproteolyticus [Yasukawa 2007b]
- recombinant wild-type and mutant enzymes from Escherichia coli K12 strain JM109 to homogeneity by Gly-D-Phe heat treatment at 60°C for 20 min, affinity chromatography and gel filtration; Bacillus thermoproteolyticus [Takita 2008]
- recombinant wild-type and mutated thermolysin; Bacillus thermoproteolyticus [Marie-Claire 1998]
- wild-type and mutated thermolysin; Bacillus thermoproteolyticus [Marie-Claire 1997]

Renaturation:
- solubilization and refolding of recombinant enzyme from inclusion bodies after expression in Escherichia coli; Geobacillus stearothermophilus [Inouye 2007b]

Application:
- thermolysin crystal can be used as the stationary phase in liquid chromatography to separate D/L-phenylglycine, thermolysin crystal is useful for chiral separation; Bacillus thermoproteolyticus [Hu 2009]
- thermolysin powder is not acutely toxic with an oral LD50 of more than 18,000 mg/kg (2520 mg/kg thermolysin protein) in rats and more than 24,000 mg/kg (3360 mg/kg protein) in mice. Subchronic feeding studies in rats for 91 days at doses up to 1000 mg/kg (390 mg/kg protein) revealed no significant differences between treated and non-treated groups, no evidence from allergenicity sequence analysis that thermolysin is an allergen, thermolysin is safe for use in food production; Geobacillus stearothermophilus [Ke 2013]
- thermolysin treatment improves the yield of human intestinal epithelial cells. The thermolysin and endothelin-3 method can be used to isolate and generate viable human intestinal epithelial cells from the human small intestine; Bacillus thermoproteolyticus [Liu 2010]
- analysis (selective biotin tagging and thermolysin proteolysis of chloroplast outer envelope proteins reveals information on protein topology and association into complexes. Development and evaluation of a method providing information at the surface of the outer envelope membrane, based on specific tagging with biotin or proteolysis using thermolysin, a non-membrane permeable protease. Envelope, thylakoid, and stroma proteins are separated by two-dimensional electrophoresis and analyzed by immunostaining and mass spectrometry, overview); Bacillus thermoproteolyticus [Hardre 2014]
- analysis (thermolysin degrades cellular prion protein while preserving both proteinase K-sensitive and proteinase K-resistant isoforms of disease-related prion protein in both rodent and human prion strains. In variant Creutzfeldt-Jakob disease, up to 90% of total prion protein present in the brain resists degradation with thermolysin, whereas only about 15% of this material resists digestion by proteinase K); Bacillus thermoproteolyticus [Cronier 2008]
- analysis (thermolysin offers a tool for complete solubilization of cartilage prior to comprehensive glycosaminoglycans(GAG)omic analysis, and is likely applicable to other collagen-rich tissues such as ligaments, skin, and blood vessels); Bacillus thermoproteolyticus [Osago 2018]
- diagnostics (thermolysin is used in the diagnosis of prion diseases ovine scrapie and bovine spongiform encephalopathy, with similar sensitivity compared to proteinase K digestion, use of a protease to distinguish PrPC from PrPSc, overview); Bacillus thermoproteolyticus [Owen 2007]
- food industry (the enzyme can be used for production of caseicin A, an antimicrobial active peptide, from alpha-casein, for potential improvement of the safety of infant milk formula using milk-derived bioactive peptides); Bacillus thermoproteolyticus [Guinane 2015]
- industry (the enzyme is used for synthesis of N-carbobenzyloxy L-Asp-L-Phe methyl ester, a precursor of the artificial sweetener aspartam); Geobacillus stearothermophilus [Inouye 2007b]
- medicine (thermolysin degrades cellular prion protein while preserving both proteinase K-sensitive and proteinase K-resistant isoforms of disease-related prion protein in both rodent and human prion strains. In variant Creutzfeldt-Jakob disease, up to 90% of total prion protein present in the brain resists degradation with thermolysin, whereas only about 15% of this material resists digestion by proteinase K); Bacillus thermoproteolyticus [Cronier 2008]
- nutrition (the enzyme is used for synthesis of N-carbobenzyloxy L-Asp-L-Phe methyl ester, a precursor of the artificial sweetener aspartam); Bacillus thermoproteolyticus [Inouye 2007b]
- synthesis (hydrolysis and condensation reactions of peptides catalyzed by enzyme can be reversibly controlled by on/off ultrasound irradiation depending on its frequency region); Bacillus thermoproteolyticus [Kawasaki 2005]
- synthesis (immobilized enzyme catalyzes the formation of beta-cyclodextrin esters using vinyl esters of butyrate, decanoate and laurate, as acyl donors in dimethylsulfoxide. Esterification occurs exclusively at the glucose C-2 position. Enzyme also catalyzes the synthesis of alpha-, beta-, gamma- and maltosyl-beta-cyclodextrin esters with vinyl laurate as the acyl donor in dimethylsulfoxide and dimethylformamide); Bacillus thermoproteolyticus [Pedersen 2005]
- synthesis (immobilized enzyme catalyzes the transesterification of vinyl laurate to several sucrose-containing tri- and tetrasaccharides. Preferred position of acylation is the 2-OH group of the alpha-D-glucopyranose moiety linked 1 to 2 to the beta-D-fructofuranose unit); Bacillus thermoproteolyticus [Perez-Victoria 2006]
- synthesis (introduction of ionizing residues into the active site of enzyme as a means of modifying its pH-activity profile); Bacillus thermoproteolyticus [Kusano 2006]
- synthesis (production of L-alpha-aspartame, which is used as a low-calorie sweetener in food, including soft drinks, table-top sweeteners, dairy products, instant mixes, dressings, jams, confectionary, toppings and in pharmaceuticals); Bacillus proteolyticus [Oyama 1992]
- synthesis (sequential hydrolysis trypsin-thermolysin of commercial hydrolysate (prepared from solubilized milk proteins) has been performed to produce bioactive peptides, mainly casein phosphopeptides. Thermolysin was the last enzyme to be used, generating the final product, with a low content of aromatic amino acids and shorter peptides); Bacillus thermoproteolyticus [Rocha-Martin 2018]
- synthesis (the enzyme can be used for production of caseicin A, an antimicrobial active peptide, from alpha-casein, for potential improvement of the safety of infant milk formula using milk-derived bioactive peptides); Bacillus thermoproteolyticus [Guinane 2015]
- synthesis (the enzyme is used for synthesis of N-carbobenzyloxy L-Asp-L-Phe methyl ester, a precursor of the artificial sweetener aspartam); Geobacillus stearothermophilus, Bacillus thermoproteolyticus [Inouye 2007b]
- synthesis (thermolysin is industrially used for the synthesis of N-carbobenzoxy-L-aspartyl-L-phenylalanine methyl ester, a precursor of an artificial sweetener aspartame, from N-carbobenzoxy-L-aspartic acid and L-phenylalanine methyl ester); Bacillus thermoproteolyticus [Kusano 2010a]
- synthesis (using the enzyme to catalyze the condensation of the chiral aspartame-precursor, carbobenzoxy-L-aspartyl-L-phenylalanine methyl ester, from the protected amino acid substrates carbobenzoxy-L-aspartic acid and L-phenylalanine methyl ester in large scale production. Analysis of the protease mediated peptide synthesisof a precursor of the artificial sweetener aspartame, a multiton peptide synthesis catalyzed by the enzyme thermolysin. X-ray structures of thermolysin in complex with aspartame substrates separately, and after protease mediated peptide synthesis in a crystal, rationalize the reaction's substrate preferences and reveal an unexpected form of substrate inhibition that explains its sluggishness. Structure guided optimization of this and other PMPS reactions could expand the economic viability of commercial peptides beyond current high-potency, low-volume therapeutics, with substantial green chemistry advantages); Bacillus thermoproteolyticus [Birrane 2014]

Names used:
- EC 3.4.24.4 (formerly); Bacillus thermoproteolyticus [Gaucher 1999]
- hspA; Halobacillus sp. [Yang 2013]
- LIC13322; Leptospira interrogans serovar Copenhageni [Chura-Chambi 2018]
- Neutral metalloproteinase; Bacillus thermoproteolyticus [Chen 2012]
- NprM; Geobacillus stearothermophilus, Bacillus thermoproteolyticus [Inouye 2007b]
- protease type X; Bacillus thermoproteolyticus [Kudryashova 1998, Liu 2010]
- proteinase type X; Bacillus thermoproteolyticus [Ligne 1997]
- protex 14L; Bacillus thermoproteolyticus [Guinane 2015]
- thermoase PC10F; Bacillus thermoproteolyticus [Guinane 2015]
- thermolysin; Bacillus thermoproteolyticus [Guinane 2015]
- thermolysin-like protease; Geobacillus stearothermophilus, Bacillus thermoproteolyticus, Halobacillus sp. [Inouye 2007b, Eijsink 2011, Yang 2013]
- TL; Bacillus thermoproteolyticus [Kudryashova 1998]
- TLN; Bacillus thermoproteolyticus, Bacillus sp. (in: Bacteria) [Gaucher 2002, Gaucher 1999, English 1999, Gokhale 2007, Blumberger 2007, Khan 2010, Englert 2010, Matsumiya 2011, Birrane 2014]
- TLP; Geobacillus stearothermophilus [Eijsink 2011]
- TLP-ste; Geobacillus stearothermophilus, Bacillus thermoproteolyticus [Inouye 2007b]

Organism:
- commercial available thermolysin; Bacillus thermoproteolyticus [Christianson 1988, Gray 1987, Weaver 1977]

References:
[Zamai 1991] Zamai, M.; Fassina, G. Mobile phase effects in the high-performance affinity purification of thermolysin (1991), J. Chromatogr., 549, 195-205.
[Christianson 1988] Christianson, D.W.; Lipscomb, W.N. Comparison of carboxypeptidase A and thermolysin: inhibition by phosphonamidates (1988), J. Am. Chem. Soc., 110, 5560-5565.
[Gray 1987] Gray, R.D.; Pierce, W.M.; Harrod, J.W.; Rademacher, J.M. Inhibition of thermolysin by bifunctional N-carboxyalkyl dipeptides (1987), Arch. Biochem. Biophys., 256, 692-698.
[Weaver 1977] Weaver, L.H.; Lester, W.R.; Matthews, B.W. A crystallographic study of the complex of phosphoramidon with thermolysin. A model for the presumed catalytic transition state and for the binding of extended substances (1977), J. Mol. Biol., 114, 119-132.
[Fujiwara 1974] Fujiwara, K.; Tsuru, D. Affinity chromatography of neutral and alkaline proteases from Bacillus subtilis and of thermolysin (1974), J. Biochem., 76, 883-886.
[Gaucher 2002] Gaucher, J.F.; Selkti, M.; Prange, T.; Tomas, A. The 2.2 A resolution structure of thermolysin (TLN) crystallized in the presence of potassium thiocyanate (2002), Acta Crystallogr. Sect. D, 58, 2198-2200.
[Marie-Claire 1997] Marie-Claire, C.; Ruffet, E.; Antonczak, S.; Beaumont, A.; O'Donohue, M.; Roques, B.P.; Fournie-Zaluski, M.C. Evidence by site-directed mutagenesis that arginine 203 of thermolysin and arginine 717 of neprilysin (neutral endopeptidase) play equivalent critical roles in substrate hydrolysis and inhibitor binding (1997), Biochemistry, 36, 13938-13945.
[Gaucher 1999] Gaucher, J.F.; Selkti, M.; Tiraboschi, G.; Prange, T.; Roques, B.P.; Tomas, A.; Fournie-Zaluski, M.C. Crystal structures of alpha-mercaptoacyldipeptides in the thermolysin active site: structural parameters for a Zn monodentation or bidentation in metalloendopeptidases (1999), Biochemistry, 38, 12569-12576.
[Ligne 1997] Ligne, T.; Pauthe, E.; Monti, J.P.; Gacel, G.; Larreta-Garde, V. Additional data about thermolysin specificity in buffer- and glycerol-containing media (1997), Biochim. Biophys. Acta, 1337, 143-148.
[Kudryashova 1998] Kudryashova, E.V.; Mozhaev, V.V.; Balny, C. Catalytic activity of thermolysin under extremes of pressure and temperature: modulation by metal ions (1998), Biochim. Biophys. Acta, 1386, 199-210.
[Marie-Claire 1998] Marie-Claire, C.; Ruffet, E.; Tiraboschi, G.; Fournie-Zaluski, M.C. Differences in transition state stabilization between thermolysin (EC 3.4.24.27) and neprilysin (EC 3.4.24.11) (1998), FEBS Lett., 438, 215-219.
[Kuzuya 2001] Kuzuya, K.; Inouye, K. Effects of cobalt-substitution of the active zinc ion in thermolysin on its activity and active-site microenvironment (2001), J. Biochem., 130, 783-788.
[English 1999] English, A.C.; Done, S.H.; Caves, L.S.; Groom, C.R.; Hubbard, R.E. Locating interaction sites on proteins: the crystal structure of thermolysin soaked in 2% to 100% isopropanol (1999), Proteins, 37, 628-640.
[Oyama 1992] Oyama, K. The industrial production of aspartame (1992), Chirality Ind., 1, 237-247.
[Kawasaki 2005] Kawasaki, T.; Hoshino, Y.; Ishizu, Y.; Mizushiro, Y.; Okahata, Y. Control of hydrolysis and condensation activities of thermolysin by ultrasound irradiation (2005), Chem. Lett., 34, 1602-1603.
[Kusano 2006] Kusano, M.; Yasukawa, K.; Hashida, Y.; Inouye, K. Engineering of the pH-dependence of thermolysin activity as examined by site-directed mutagenesis of Asn112 located at the active site of thermolysin (2006), J. Biochem., 139, 1017-1023.
[Inouye 2006] Inouye, K.; Minoda, M.; Takita, T.; Sakurama, H.; Hashida, Y.; Kusano, M.; Yasukawa, K. Extracellular production of recombinant thermolysin expressed in Escherichia coli, and its purification and enzymatic characterization (2006), Protein Expr. Purif., 46, 248-255.
[Pedersen 2005] Pedersen, N.R.; Kristensen, J.B.; Bauw, G.; Ravoo, B.J.; Darcy, R.; Larsen, K.L.; Pedersen, L.H. Thermolysin catalyzes the synthesis of cyclodextrin esters in DMSO (2005), Tetrahedron, 16, 615-622.
[Perez-Victoria 2006] Perez-Victoria, I.; Morales, J.C. Regioselectivity in acylation of oligosaccharides catalyzed by the metalloprotease thermolysin (2006), Tetrahedron, 62, 2361-2369.
[Yasukawa 2007a] Yasukawa, K.; Inouye, K. Improving the activity and stability of thermolysin by site-directed mutagenesis (2007), Biochim. Biophys. Acta, 1774, 1281-1288.
[Takita 2008] Takita, T.; Aono, T.; Sakurama, H.; Itoh, T.; Wada, T.; Minoda, M.; Yasukawa, K.; Inouye, K. Effects of introducing negative charges into the molecular surface of thermolysin by site-directed mutagenesis on its activity and stability (2008), Biochim. Biophys. Acta, 1784, 481-488.
[Inouye 2007a] Inouye, K.; Nakamura, K.; Kusano, M.; Yasukawa, K. Improvement in performance of affinity gels containing Gly-D-Phe as a ligand to thermolysin due to increasing the spacer chain length (2007), Biosci. Biotechnol. Biochem., 71, 2083-2086.
[Inouye 2007b] Inouye, K.; Kusano, M.; Hashida, Y.; Minoda, M.; Yasukawa, K. Engineering, expression, purification, and production of recombinant thermolysin (2007), Biotechnol. Annu. Rev., 13, 43-64.
[Tatsumi 2007] Tatsumi, C.; Hashida, Y.; Yasukawa, K.; Inouye, K. Effects of site-directed mutagenesis of the surface residues Gln128 and Gln225 of thermolysin on its catalytic activity (2007), J. Biochem., 141, 835-842.
[Gokhale 2007] Gokhale, N.H.; Bradford, S.; Cowan, J.A. Stimulation and oxidative catalytic inactivation of thermolysin by copper.Cys-Gly-His-Lys (2007), J. Biol. Inorg. Chem., 12, 981-987.
[Blumberger 2007] Blumberger, J.; Lamoureux, G.; Klein, M.L. Peptide hydrolysis in thermolysin: ab initio QM/MM investigation of the Glu143-assisted water addition mechanism (2007), J. Chem. Theory Comput., 3, 1837-1850.
[Owen 2007] Owen, J.P.; Maddison, B.C.; Whitelam, G.C.; Gough, K.C. Use of thermolysin in the diagnosis of prion diseases (2007), Mol. Biotechnol., 35, 161-170.
[Yasukawa 2007b] Yasukawa, K.; Kusano, M.; Inouye, K. A new method for the extracellular production of recombinant thermolysin by co-expressing the mature sequence and pro-sequence in Escherichia coli (2007), Protein Eng. Des. Sel., 20, 375-383.
[Yasukawa 2006] Yasukawa, K.; Kusano, M.; Nakamura, K.; Inouye, K. Characterization of Gly-D-Phe, Gly-L-Leu, and D-Phe as affinity ligands to thermolysin (2006), Protein Expr. Purif., 46, 332-336.
[Wladyka 2008] Wladyka, B.; Bista, M.; Sabat, A.J.; Bonar, E.; Grzeszczuk, S.; Hryniewicz, W.; Dubin, A. A novel member of the thermolysin family, cloning and biochemical characterization of metalloprotease from Staphylococcus pseudintermedius (2008), Acta Biochim. Pol., 55, 525-536.
[Cronier 2008] Cronier, S.; Gros, N.; Tattum, M.H.; Jackson, G.S.; Clarke, A.R.; Collinge, J.; Wadsworth, J.D. Detection and characterization of proteinase K-sensitive disease-related prion protein with thermolysin (2008), Biochem. J., 416, 297-305.
[Khan 2010] Khan, M.T.; Khan, R.; Wuxiuer, Y.; Arfan, M.; Ahmed, M.; Sylte, I. Identification of novel quinazolin-4(3H)-ones as inhibitors of thermolysin, the prototype of the M4 family of proteinases (2010), Bioorg. Med. Chem., 18, 4317-4327.
[Liu 2010] Liu, Z.; Zhang, P.; Zhou, Y.; Qin, H.; Shen, T. Culture of human intestinal epithelial cell using the dissociating enzyme thermolysin and endothelin-3 (2010), Braz. J. Med. Biol. Res., 43, 451-459.
[Englert 2010] Englert, L.; Silber, K.; Steuber, H.; Brass, S.; Over, B.; Gerber, H.D.; Heine, A.; Diederich, W.E.; Klebe, G. Fragment-based lead discovery: screening and optimizing fragments for thermolysin inhibition (2010), ChemMedChem, 5, 930-940.
[Kusano 2010a] Kusano, M.; Yasukawa, K.; Inouye, K. Synthesis of N-carbobenzoxy-L-aspartyl-L-phenylalanine methyl ester catalyzed by thermolysin variants with improved activity (2010), Enzyme Microb. Technol., 46, 320-325.
[Kusano 2010b] Kusano, M.; Yasukawa, K.; Inouye, K. Effects of the mutational combinations on the activity and stability of thermolysin (2010), J. Biotechnol., 147, 7-16.
[Hu 2009] Hu, Z.; Jiang, J. Chiral separation of racemic phenylglycines in thermolysin crystal: a molecular simulation study (2009), J. Phys. Chem. B, 113, 15851-15857.
[Matsumiya 2011] Matsumiya, Y.; Murata, N.; Inouye, K.; Kubo, M. Further stabilization of Leu155 mutant thermolysins by mutation of an autodegradation site (2011), Appl. Biochem. Biotechnol., 166, 735-743.
[Menach 2010] Menach, E.; Yasukawa, K.; Inouye, K. Effects of site-directed mutagenesis of the loop residue of the N-terminal domain Gly117 of thermolysin on its catalytic activity (2010), Biosci. Biotechnol. Biochem., 74, 2457-2462.
[Eijsink 2011] Eijsink, V.; Matthews, B.; Vriend, G. The role of calcium ions in the stability and instability of a thermolysin-like protease (2011), Protein Sci., 20, 1346-1355.
[Birrane 2014] Birrane, G.; Bhyravbhatla, B.; Navia, M. Synthesis of aspartame by thermolysin: an x-ray structural study (2014), ACS Med. Chem. Lett., 5, 706-710.
[Chen 2012] Chen, F.; Zhang, F.; Du, F.; Wang, A.; Gao, W.; Wang, Q.; Yin, X.; Xie, T. A novel and efficient method for the immobilization of thermolysin using sodium chloride salting-in and consecutive microwave irradiation (2012), Biores. Technol., 115, 158-163.
[Ke 2013] Ke, Q.; Chen, A.; Minoda, M.; Yoshida, H. Safety evaluation of a thermolysin enzyme produced from Geobacillus stearothermophilus (2013), Food Chem. Toxicol., 59, 541-548.
[Hardre 2014] Hardre, H.; Kuhn, L.; Albrieux, C.; Jouhet, J.; Michaud, M.; Seigneurin-Berny, D.; Falconet, D.; Block, M.; Marechal, E. The selective biotin tagging and thermolysin proteolysis of chloroplast outer envelope proteins reveals information on protein topology and association into complexes (2014), Front. Plant Sci., 5, 203.
[Guinane 2015] Guinane, C.; Kent, R.; Norberg, S.; O'Connor, P.; Cotter, P.; Hill, C.; Fitzgerald, G.; Stanton, C.; Ross, R. Generation of the antimicrobial peptide caseicin A from casein by hydrolysis with thermolysin enzymes (2015), Int. Dairy J., 49, 1-7.
[Menach 2012] Menach, E.; Yasukawa, K.; Inouye, K. Effects of site-directed mutagenesis of Asn116 in the beta-hairpin of the N-terminal domain of thermolysin on its activity and stability (2012), J. Biochem., 152, 231-239.
[Yang 2013] Yang, J.; Li, J.; Mai, Z.; Tian, X.; Zhang, S. Purification, characterization, and gene cloning of a cold-adapted thermolysin-like protease from Halobacillus sp. SCSIO 20089 (2013), J. Biosci. Bioeng., 115, 628-632.
[Osago 2018] Osago, H.; Kobayashi-Miura, M.; Hamasaki, Y.; Hara, N.; Hiyoshi, M.; Tsuchiya, M. Complete solubilization of cartilage using the heat-stable protease thermolysin for comprehensive GAG analysis (2018), Anal. Biochem., 548, 115-118 .
[Rocha-Martin 2018] Rocha-Martin, J.; Fernandez-Lorente, G.; Guisan, J. Sequential hydrolysis of commercial casein hydrolysate by immobilized trypsin and thermolysin to produce bioactive phosphopeptides (2018), Biocatal. Biotransform., 36, 159-171 .
[Chura-Chambi 2018] Chura-Chambi, R.M.; Fraga, T.R.; da Silva, L.B.; Yamamoto, B.B.; Isaac, L.; Barbosa, A.S.; Morganti, L. Leptospira interrogans thermolysin refolded at high pressure and alkaline pH displays proteolytic activity against complement C3 (2018), Biotechnol. Rep., 19, e00266 .